EC 1.3.7.8, benzoyl-CoA reductase (SABIO-RK enzyme)
Other names: cyclohexa-1,5-diene-1-carbonyl-CoA:ferredoxin oxidoreductase (aromatizing, ATP-forming); benzoyl-CoA reductase (dearomatizing)
Class: Oxidoreductases > Acting on the CH-CH group of donors > With an iron-sulfur protein as acceptor

Reactions measured:
- 2 ADP + 2 Phosphate + H2O + NH3 + Acceptor <-> 2 ATP + Hydroxylamine + Reduced acceptor
- 2 ATP + Benzoyl-CoA + Reduced acceptor <-> 2 ADP + 2 Phosphate + Acceptor + S-1,5-Cyclohexadiene-1-carboxylate coenzymeA
- 2 ATP + 2 H2O + Benzoyl-CoA + Reduced acceptor <-> 2 ADP + 2 Phosphate + Acceptor + S-1,5-Cyclohexadiene-1-carboxylate coenzymeA